PIF4, a phytochrome-interacting bHLH factor, functions as a negative regulator of phytochrome B signaling in Arabidopsis
PIF4, a phytochrome-interacting bHLH factor, functions as a negative regulator of phytochrome B signaling in Arabidopsis. Enamul Huq, et al. EMBO J. 2002 May 15;21(10):2441-2450. PMC126004, F7

Fig. 7. Hypothetical model depicting a possible functional role of PIF4 in phyB-regulated seedling de-etiolation. PIF4 is proposed to act in a branch of phyB-regulated photomorphogenesis that controls cell expansion. The model indicates, in simplified fashion, that phyB and phyA regulate multiple aspects of seedling de-etiolation, including cell expansion and plastid development in response to Rc and FRc, respectively, via PIF3. PIF4, in contrast, is proposed to act specifically in the phyB pathway to regulate a subset of genes involved in cell expansion.

Possible Homo sapiens genes, matched automatically to the figure's text: CCA1
